Glycolysis in Ajellomyces capsulatus (Darling's disease fungus) (Histoplasma capsulatum)

Class: Carbohydrate degradation

Sub-pathway: pyruvate from D-glyceraldehyde 3-phosphate
Step 1 of 5: Glyceraldehyde-3-phosphate dehydrogenase, gene GPD, UniProt Q9HFX1, EC 1.2.1.12
  D-glyceraldehyde 3-phosphate + phosphate + NAD(+) = (2R)-3-phospho-glyceroyl phosphate + NADH + H(+) [RHEA:10300]
  Location: Cytoplasm
